Relations of Homo sapiens POFUT2 in Comparative Toxicogenomics Database, through Pathway Commons
Gene-to-gene relations here were derived automatically, often by joining two papers through a shared chemical. They need not mean that one gene acts on the other.

POFUT2 has its expression controlled by INS [PMID 28628672]; NOG [PMID 27188386].
POFUT2 is affected by 2,2',4,4'-Tetrabromodiphenyl ether [PMID 31675489]; 2,4,6-tribromophenol [PMID 31675489]; 2,4-dibromophenyl 2,4,6-tribromophenyl ether [PMID 31675489]; 2-methylcholine [PMID 21179406]; 3-isobutyl-1-methyl-7H-xanthine [PMID 28628672]; Arsenic [PMID 25304211]; Bisphenol B [PMID 34186270]; CGP 52608 [PMID 28238834]; N(alpha)-methyl-L-tryptophan [PMID 31054353]; Zinc deficiency [PMID 18593933]; all-trans-retinoic acid [PMID 23724009]; atrazine [PMID 22378314]; benzo[a]pyrene [PMID 27901495]; bisphenol A [PMID 31601247, 34947998, 36232920]; bisphenol F [PMID 28628672, 34186270]; butanal [PMID 26079696]; cobalt dichloride [PMID 19376846]; dexamethasone [PMID 28628672]; dorsomorphin [PMID 27188386]; doxorubicin [PMID 29803840]; gold molecular entity [PMID 34973136]; indometacin [PMID 28628672]; ivermectin [PMID 32959892]; methyl methanesulfonate [PMID 23649840]; temozolomide [PMID 31758290].
POFUT2 is affected by thapsigargin [PMID 22378314]; tunicamycin [PMID 22378314]; valproic acid [PMID 23179753, 26272509, 27188386, 29154799].
POFUT2 is in a complex with RORA.